TBPL1: innate immunity interactions
Curated in InnateDB. Organism: Homo sapiens.

APP interacts with TBPL1 (physical association). protein array, PMID 21832049
IRAK4 physically interacts with TBPL1 (physical interaction). two hybrid, PMID 16169070